Fenoterol
Ovis aries, Comparative Toxicogenomics Database, MeSH D005280

Effects on cell and tissue processes:
- Fenoterol results in increased regulation of heart rate, in Heart (PMID 7867231)
